The α-Hemolysin Channel-forming Toxin (αHL) Family (TC 1.C.3)
============================================================

Transporter Classification Database family. Class 1: Channels/Pores; subclass 1.C: Pore-Forming Toxins (Proteins and Peptides). Superfamily: Aerolysin Superfamily.

The α-hemolysin (αHL; α-toxin, alpha-toxin) of the human pathogen Staphylococcus aureus is secreted as a 33 kDa monomer. This monomeric species associates with animal cell membranes to form a 232 kDa homoheptameric transmembrane β-barrel pore that promotes cell death by allowing bilayer permeability to ions, water and small solutes, thereby promoting cell lysis. The three-dimensional structure of αHL has been solved by x-ray crystallography to 1.9 Å resolution (Song et al., 1996). Imaging αHL with molecular dynamics has provided information about its ionic conductance and osmotic permeability (Aksimentiev and Schulten 2005). αHL forms a solvent-filled channel with a length of 100 Å, that runs along the seven-fold axis of the protein and ranges from 14 to 46 Å in diameter. The transmembrane domain of the mushroom-shaped heptamer is the lower portion of the mushroom, consisting of a 14-strand antiparallel β-barrel to which each protomer contributes two α-strands, each 65 Å long. The interior of the β-barrel is primarily hydrophilic, and the exterior has a hydrophobic belt 28 Å wide. The pore can transport peptides, and charged residues in the pore influences the rate of passage (Wolfe et al., 2007Hammerstein et al., 2011). αHL has been used to create a system with directional control of a processive molecular hopper (Qing et al. 2018). Sphingomyelin depletion from the plasma membranes of human airway epithelial cells completely abrogates the deleterious actions of alpha-toxin (Ziesemer et al. 2019). The beta-barrel pore-formation mechanism has been reviewed (Mondal and Chattopadhyay 2019). Chimeric mutants of staphylococcal hemolysin, which act as both one-component and two-component hemolysins, have been created by grafting the stem domain (Ghanem et al. 2022).

Several Staphylococcal toxins of this family are two-component cytolysins. These toxins include α-hemolysin (Hlg: Hlg1 (LukF) Hlg2), leukocidin (Luk: LukF LukS) and Pantone-Valentine leukocidin (Luk-PV: LukF-PV LukS-PV). They have 7 subunits arranged in a ring with alternate subunit arrangements (subunit stoichiometries of 3:4 or 4:3 (Sugawara-Tomita et al., 2002). Each toxin has specificity for different mammalian cell types and hosts. LukF (also called Hlg1) and LukF-PV comprise class F while Hlg2, LukS and LukS-PV comprise class S. Proteins of each class are 70% identical, but the proteins are about 30% identical between classes. They are 20-30% identical to the single component Staphylococcal α-hemolysin described above. Because the two components (LukS and LukF) comprise two distinct subfamilies of the αHL family, they are listed under two different TC numbers (#1.C.3.3.1 and #1.C.3.4.1).

The αHL family consists of pore-forming toxins from Staphylococcal species, Bacillus cereus, B. anthracis and Clostridium perfringens. They are distantly related to the CHL family of pentameric toxins from Gram-negative bacteria (TC #1.C.14). The S. aureus protein monomers are 308-326 residues in length, while the B. cereus protein is of 412 residues and the C. perfringens monomers is of 336 residues. α-HL forms two subpopulations of ion conducting channels. Furini et al. (2008) provided evidence that this toxin can form both hexameric and heptameric pores, accounting for the ion conuctance results.

The phylogenetic tree for the αHL family reveals four clusters (Saier et al., 1999). The Staphylococcus α-hemolysin for which the three-dimensional structure is available comprises one branch, the B. cereus and C. perfringens proteins comprise a second, and all other members of the family fall into the remaining two clusters.

α-haemotoxins are members of the αHL family that form heterooligomeric (bicomponent) toxins (HlgA · HlgB or HlgB · HlgC). Both form pores in lipid membranes with conductances, current-voltage characeristics and stability properties similar to α-toxin. However, they are cation selective rather than anion selective. There is a conserved region at the pore entrance with four basic residues in α-toxin but either basic or acidic residues in α-haemolysins. These residues form an entrance electrostatic filter (Comai et al. 2002). A variety of peptides interact with αHL (Movileanu et al. 2005).

Cracknell et al. (2013) described the translocation of ssRNA heteropolymers (91-6083 bases) through the α-hemolysin nanopore. Translocation of these long ssRNAs is characterized by surprisingly long, almost complete ionic current blockades with durations averaging milliseconds per base (at +180 mV). The event durations decrease exponentially with increased transmembrane potential but are largely unaffected by the presence of urea. When the ssRNA is coupled at the 3' end to streptavidin, which cannot translocate through the pore, permanent blockades are observed, supporting the conclusion that the transient blockage of current arises from ssRNA translocation. Asandei et al. 2016 have described the dynamics of a single peptide as it passes across a voltage-biased alpha-hemolysin nanopore.

PLEKHA7 and other junctional proteins are host factors mediating death by S. aureus alpha-toxin. ADAM10 is docked to junctions by its transmembrane partner Tspan33, whose cytoplasmic C-terminus binds to the WW domain of PLEKHA7 in the presence of PDZD11. ADAM10 is locked at junctions through binding of its cytoplasmic C terminus to afadin. Junctionally clustered ADAM10 supports the efficient formation of stable toxin pores. Disruption of the PLEKHA7-PDZD11 complex inhibits ADAM10 and toxin junctional clustering. This promotes toxin pore removal from the cell surface through an actin- and macropinocytosis-dependent process, resulting in cell recovery from initial injury and survival. Thus, a dock-and-lock molecular mechanism targets ADAM10 to junctions, providing a paradigm for how junctions may regulate transmembrane receptors through their clustering (Shah et al. 2018).

The generalized transport reaction catalyzed by these pore-forming toxins is:

Small molecules (in) Small molecules (out)